MNXR176892: phosphocholine diacylglyceroltransferase

Reaction: CDP-choline (MNXM1103046) + DIACYLGLYCEROL (MNXM1108365) = CMP (MNXM1103302) + Lecithin (MNXM1107699) + H(+) (MNXM1)
Mass and charge balanced.
Compounds:
- CDP-choline (MNXM1103046; chebi:58779), C14H25N4O11P2, charge -1, SMILES C[N+](C)(C)CCOP(=O)([O-])OP(=O)([O-])OC[C@H]1O[C@@H](N2C=CC(N)=NC2=O)[C@H](O)[C@@H]1O
- DIACYLGLYCEROL (MNXM1108365; seedM:cpd26855), C5H6O5*2, charge 0, SMILES [*]C(=O)OCC(CO)OC([*])=O
- CMP (MNXM1103302; chebi:60377), C9H12N3O8P, charge -2, SMILES NC1=NC(=O)N([C@@H]2O[C@H](COP(=O)([O-])[O-])[C@@H](O)[C@H]2O)C=C1
- Lecithin (MNXM1107699; seedM:cpd11624), C10H18NO8P*2, charge 0, SMILES [*]C(=O)OCC(COP(=O)([O-])OCC[N+](C)(C)C)OC([*])=O
- H(+) (MNXM1; mnx:PROTON), H, charge 1, SMILES [H+]
EC numbers: 2.7.8.2 (diacylglycerol cholinephosphotransferase)

The same reaction in each source database:
- ModelSEED rxn24114 (phosphocholine diacylglyceroltransferase; 1-alkyl-2-acetyl-m-glycerol:CDPcholine choline phosphotransferase; 1-alkyl-2-acetyl-sn-glycerol cholinephosphotransferase; 1-alkyl-2-acetylglycerol cholinephosphotransferase; CDP choline:1,2-diacylglycerol cholinephosphotransferase; CDP-choline diglyceride phosphotransferase; CDP-choline:1,2-diacyl-sn-glycerol cholinephosphotransferase; CDP-choline:1,2-diacylglycerol cholinephosphotransferase; CPT; RXN-5781.c; alkylacylglycerol choline phosphotransferase; alkylacylglycerol cholinephosphotransferase; cholinephosphotransferase; cytidine diphosphocholine glyceride transferase; cytidine diphosphorylcholine diglyceride transferase; diacylglycerol choline phosphotransferase; diacylglycerol cholinephosphotransferase; phosphorylcholine-glyceride transferase; sn-1,2-diacylglycerol cholinephosphotransferase): CDPcholine + DIACYLGLYCEROL = CMP + H+ + Lecithin
- ModelSEED rxn24115 (phosphocholine diacylglyceroltransferase; 1-alkyl-2-acetyl-m-glycerol:CDPcholine choline phosphotransferase; 1-alkyl-2-acetyl-sn-glycerol cholinephosphotransferase; 1-alkyl-2-acetylglycerol cholinephosphotransferase; CDP choline:1,2-diacylglycerol cholinephosphotransferase; CDP-choline diglyceride phosphotransferase; CDP-choline:1,2-diacyl-sn-glycerol cholinephosphotransferase; CDP-choline:1,2-diacylglycerol cholinephosphotransferase; CPT; RXN-5781.v; alkylacylglycerol choline phosphotransferase; alkylacylglycerol cholinephosphotransferase; cholinephosphotransferase; cytidine diphosphocholine glyceride transferase; cytidine diphosphorylcholine diglyceride transferase; diacylglycerol choline phosphotransferase; diacylglycerol cholinephosphotransferase; phosphorylcholine-glyceride transferase; sn-1,2-diacylglycerol cholinephosphotransferase): CDPcholine + DIACYLGLYCEROL = CMP + H+ + Lecithin
- ModelSEED rxn38391 (RXN-5781.e; 1-alkyl-2-acetyl-m-glycerol:CDPcholine choline phosphotransferase; 1-alkyl-2-acetyl-sn-glycerol cholinephosphotransferase; 1-alkyl-2-acetylglycerol cholinephosphotransferase; CDP choline:1,2-diacylglycerol cholinephosphotransferase; CDP-choline diglyceride phosphotransferase; CDP-choline:1,2-diacyl-sn-glycerol cholinephosphotransferase; CDP-choline:1,2-diacylglycerol cholinephosphotransferase; CPT; alkylacylglycerol choline phosphotransferase; alkylacylglycerol cholinephosphotransferase; cholinephosphotransferase; cytidine diphosphocholine glyceride transferase; cytidine diphosphorylcholine diglyceride transferase; diacylglycerol choline phosphotransferase; diacylglycerol cholinephosphotransferase; phosphocholine diacylglyceroltransferase; phosphorylcholine-glyceride transferase; sn-1,2-diacylglycerol cholinephosphotransferase): CDPcholine + DIACYLGLYCEROL = CMP + H+ + Lecithin
